Reaction: ATP + Myelin basic protein <-> ADP + phosphorylated Myelin basic protein (SABIO-RK)

Homo sapiens: non-specific serine/threonine protein kinase (EC 2.7.11.1).
  Myelin basic protein + ATP => ADP + phosphorylated Myelin basic protein; rate law Michaelis-Menten; recombinant; 22 °C; concentration(Mn2+) 0.005 M, concentration(Myelin basic protein) 1e-06 to 2.4e-05 M, concentration(ATP) 1e-05 M, Vmax 4.372e-08 mol s^-1 g^-1, Km(Myelin basic protein) 1.28e-05 M, Vmax/Km(Myelin basic protein) 0.003415 l g^-1 s^-1
  Myelin basic protein + ATP => ADP + phosphorylated Myelin basic protein; rate law Michaelis-Menten; recombinant; 22 °C; concentration(Co2+) 0.005 M, Km(Myelin basic protein) 3.49e-05 M, concentration(unknown compound) 0.008 mg/ml, concentration(Myelin basic protein) 1e-06 to 2.4e-05 M, Vmax 2.91e-08 mol s^-1 g^-1, Vmax/Km(Myelin basic protein) 0.0008333 l g^-1 s^-1, concentration(ATP) 1e-05 M
  Myelin basic protein + ATP => ADP + phosphorylated Myelin basic protein; rate law Michaelis-Menten; recombinant; 22 °C; Vmax 2.152e-09 mol s^-1 g^-1, concentration(unknown compound) 0.008 mg/ml, concentration(Myelin basic protein) 1e-06 to 2.4e-05 M, concentration(ATP) 1e-05 M, concentration(Mg2+) 0.005 M, Km(Myelin basic protein) 2.27e-05 M, Vmax/Km(Myelin basic protein) 9.5e-05 l g^-1 s^-1
  Myelin basic protein + ATP => phosphorylated Myelin basic protein + ADP; rate law Michaelis-Menten; recombinant; 22 °C; Km(Myelin basic protein) 4.1e-06 M, concentration(Zn2+) 0.00016 M, concentration(ATP) 1e-05 M, concentration(Myelin basic protein) 1e-06 to 2.4e-05 M, Vmax/Km(Myelin basic protein) 9e-05 l g^-1 s^-1, concentration(unknown compound) 0.008 mg/ml, Vmax 3.717e-10 mol s^-1 g^-1
Homo sapiens: mitogen-activated protein kinase kinase kinase (EC 2.7.11.25).
  ATP + Myelin basic protein => ADP + phosphorylated Myelin basic protein; recombinant; pH 7.2, 37 °C; Km(Myelin basic protein) 7e-06 ± 1e-06 M, concentration(ATP) 6e-05 M, concentration(unknown compound) 0.001 mg/ml, concentration(Myelin basic protein) 0.5 mg/ml, concentration(Mg2+) 0.015 M, Km(ATP) 6.2e-05 ± 6e-06 M
  ATP + Myelin basic protein => phosphorylated Myelin basic protein + ADP; recombinant; pH 7.2, 37 °C; concentration(unknown compound) 0.003 mg/ml, concentration(Myelin basic protein) 0.5 mg/ml, concentration(Mg2+) 0.015 M, Km(ATP) 0.000104 ± 1.6e-05 M, Km(Myelin basic protein) 1.3e-05 ± 2e-06 M, concentration(ATP) 6e-05 M
  Myelin basic protein + ATP => ADP + phosphorylated Myelin basic protein; recombinant; pH 7.2, 37 °C; concentration(Mg2+) 0.015 M, concentration(Myelin basic protein) 0.5 mg/ml, Km(ATP) 8.1e-05 ± 1.1e-05 M, concentration(ATP) 6e-05 M, concentration(unknown compound) 0.002 mg/ml, Km(Myelin basic protein) 1.7e-06 ± 3e-07 M
  Myelin basic protein + ATP => phosphorylated Myelin basic protein + ADP; rate law Competitive inhibition; recombinant; pH 7.2, 37 °C; Ki(CEP-1347) 1.7e-08 ± 2e-09 M, IC50(CEP-1347) 3.8e-08 ± 1.7e-08 M, concentration(CEP-1347) 1e-09 to 1e-05 M, concentration(Mg2+) 0.015 M, concentration(unknown compound) 0.001 mg/ml, concentration(ATP) 1.8e-05 to 0.0002 M, concentration(Myelin basic protein) 0.5 mg/ml
Saccharomyces cerevisiae: protein kinase C (EC 2.7.11.13), PKC1 (P24583). Source: Protein kinase C in yeast. Characteristics of the Saccharomyces cerevisiae PKC1 gene product (PMID 8207004).
  ATP + Myelin basic protein => ADP + phosphorylated Myelin basic protein; cofactor Mg2+; recombinant; 30 °C; concentration(ATP) 5e-05 M, concentration(Mg2+) 0.01 M, Km(Myelin basic protein) 0.55 mg/ml